Automatic matches of the figure's words to Homo sapiens gene names (unchecked): KLF4, TF, NOTCH1

Caption: Regulation of KChIP2 expression at the transcriptional level in cardiomyocytes. Positive regulation of KCNIP2 transcription includes: (1) members of the Krüppel-like factor family (KLF4 and KLF15) and (2) CREB directly binding to the promoter regions of the KCNIP2 gene. Negative regulation of KCNIP2 transcription includes: (1) Activation of TNFR, α-AR, and β-AR increases NF-κB activity and thus exerts an inhibitory effect on the KCNIP2 promoter. (2) Two branches of the MAPK signaling pathway are involved in the downregulation of KChIP2 expression: Activation of PKC phosphorylates and activates MEK, which in turn activates ERK. JNK can be phosphorylated and activated by phenylephrine (PE). Both ERK and JNK can reduce KCNIP2 mRNA levels by activating associated transcription factors. (3) The Ca2+-activated phosphatase calcineurin dephosphorylates NFAT, which then translocates to the nucleus to repress KCNIP2 transcription. (4) The Notch1 receptor is cleaved by γ-secretase to generate NICD following receptor–ligand interaction. NICD then translocates to the nucleus and interacts with transcriptional regulators to inhibit KCNIP2 expression. CREB: cAMP response element-binding protein; TNFR: tumor necrosis factor receptor; α-AR: α-adrenergic receptor; β-AR: β-adrenergic receptor; Pro: propranolol; NF-κB: nuclear factor κB; IκB: NF-κB inhibitor; IKK: IκB kinase; PKC: protein kinase C; MEK: mitogen-activated protein kinase kinase; ERK: extracellular regulated protein kinase; JNK: c-Jun N-terminal kinase; TF: Transcription factor; NFAT: nuclear factor of activated T cells; NICD: intracellular domain of the Notch receptor.
Paper: KV Channel-Interacting Proteins in the Neurological and Cardiovascular Systems: An Updated Review. Le-Yi Wu, et al. Cells. 2023 Jul;12(14):1894. PMC10377897, F3
Pathway figure: KV Channel-Interacting Proteins in the Neurological and Cardiovascular Systems: An Updated Review
